Enzyme class EC 1.13.-.-: Oxidoreductases > Acting on single donors with incorporation of molecular oxygen (oxygenases). The oxygen incorporated need not be derived from O2

Members:

- EC 1.13.1.-: With NADH or NADPH as one donor
- EC 1.13.11.-: With incorporation of two atoms of oxygen
- EC 1.13.12.-: With incorporation of one atom of oxygen (internal monooxygenases or internal mixed function oxidases)
- EC 1.13.99.-: Miscellaneous
